# Nono-Nr5a1-Sfpq complex
Organism: Mus musculus
Source: CORUM 5.0

Subunits:
1. Nono
2. Nr5a1
3. Sfpq